Organisms with evidence: Pinus contorta, Pinus taeda, Picea abies, Abies grandis
Source: PlantCyc 17.0

Steps (part 1 of 2):
1. (2E,6E)-farnesyl pyrophosphate => (+)-δ-selinene + pyrophosphate (EC 4.2.3.76)
   enzyme: δ-selinene synthase [Abies grandis], encoded by f-δsel1 (AG4); evidence: PMID 9442047. Note: δ-Selinene synthase is primarily involved in the biosynthesis of sesquiterpenes in Abies grandis (Grand Fir) but has been shown to produce a range of monoterpenes when incubated in the presence of geranyl diphosphate. Sesquiterpenes detected (in decreasing amounts): (+)-δ-selinene (25.3%), (E,E)-germacrene B (17.4%), guaia-6,9-diene (9.7%), germacrene A (6.7%), (+)-δ-amorphene (6.4%), germacrene C (3.4%), (-)-α-amorphene (2.7%), α-selinene (1.7%), (-)-β-caryophyllene (1.5%), (+)-δ-cadinene (1.4%), (Z,E)-germacrene B (1.3% tentative assignment), seli-3,7(11)-diene (1.2%), (-)-germacrene D (0.8%), α-humulene (0.7%), (S)-β-bisabolene (0.7%), sibirene (0.7%), α-guaiene (0.2%), (+)-α-cadinene (0.2%), α-ylangene (0.1%) and α-copaene (0.1%). Several additional unknown sesquiterpenes were detected in minor amounts (less than 1%). Monoterpenes detected (in decreasing amounts): (4S)-limonene (41.2%), (Z)-β-ocimene (22.4%), β-myrcene (15.1%), terpinolene (9.3%), (E)-β-ocimene (6.0%), α-terpinene (3.6%), γ-terpinene (2.4%) and several others detected in minor amounts (less than 1%).
   enzyme: δ-selinene-like synthase [Picea sitchensis], encoded by dss; evidence: PMID 16415217. Note: On wound induction the accumulation f TPS was significantly higher contributing to the traumatic resinous response of the sitka trees.
2. (2E,6E)-farnesyl pyrophosphate => (-)-β-caryophyllene + pyrophosphate (EC 4.2.3.57)
   enzyme: (E)-beta-caryophyllene synthase [Zea mays], encoded by TPS23. Note: A cDNA clone was isolated from Zea mays subsp huehuetenangensis and its wild relatives including Teosinte, the cDNA was functionally characterized and the expressed protein was a terpene synthase. This enzyme is produced in the root in response to wound damage by a pest and in the leaves as a response to the leptodteran infestation. This protein has been positively selected in maize species [PMID 18296628]
   enzyme: beta-caryophyllene synthase [Cucumis sativus], encoded by bcp; evidence: PMID 15310834. Note: A cDNA was isolated from leaves of cucumis plants that had been exposed to spider mite infection and treatment with jasmonic acid to induce sesquiterpenoid production. The cDNA was functionally expressed in E.coli and shown to be a terepen synthase. This enzyme catalyzed the conversion of FPP into beta-caryophyllene.
   enzyme: (E)-beta-caryophyllene synthase [Zea luxurians], encoded by tps23. Note: A cDNA clone was isolated from Zea luxurians and its wild relatives including Teosinte, the cDNA was functionally characterized and the expressed protein was a terpene synthase. This enzyme is produced in the root in response to wound damage by a pest and in the leaves as a response to the leptodteran infestation. This protein has been positively selected in maize species [PMID 18296628]
   enzyme: (E)-β-caryophyllene synthase [Abies grandis], encoded by f-δsel1 (AG4); evidence: PMID 9442047. Note: δ-Selinene synthase is primarily involved in the biosynthesis of sesquiterpenes in Abies grandis (Grand Fir) but has been shown to produce a range of monoterpenes when incubated in the presence of geranyl diphosphate. Sesquiterpenes detected (in decreasing amounts): (+)-δ-selinene (25.3%), (E,E)-germacrene B (17.4%), guaia-6,9-diene (9.7%), germacrene A (6.7%), (+)-δ-amorphene (6.4%), germacrene C (3.4%), (-)-α-amorphene (2.7%), α-selinene (1.7%), (-)-β-caryophyllene (1.5%), (+)-δ-cadinene (1.4%), (Z,E)-germacrene B (1.3% tentative assignment), seli-3,7(11)-diene (1.2%), (-)-germacrene D (0.8%), α-humulene (0.7%), (S)-β-bisabolene (0.7%), sibirene (0.7%), α-guaiene (0.2%), (+)-α-cadinene (0.2%), α-ylangene (0.1%) and α-copaene (0.1%). Several additional unknown sesquiterpenes were detected in minor amounts (less than 1%). Monoterpenes detected (in decreasing amounts): (4S)-limonene (41.2%), (Z)-β-ocimene (22.4%), β-myrcene (15.1%), terpinolene (9.3%), (E)-β-ocimene (6.0%), α-terpinene (3.6%), γ-terpinene (2.4%) and several others detected in minor amounts (less than 1%).
   enzyme: (E)-beta-caryophyllene/beta-elemene synthase [Oryza sativa], encoded by OsTPS3; evidence: PMID 17524436. Note: A cDNA clone was isolated from Oryza sativa. The cDNA was functionaly expressed in vitro and in transgenic Arabidopsis plants. The gene encoded a terpene synthase that catalyzed the formation of volatile sesquiterpenoids Betacary, alpha humulene and beta-elemene. Its expresion followed a circadian rhythm and was expressed in higher quantitites in response to Methyl jasmonate treatment and wound induction.
   enzyme: caryophyllene synthase [Solanum lycopersicum], encoded by CAHS. Note: A new sesquiterpene synthase was isolated and characterized from Solanum lycopersicum using the shotgun proteomics approach to analyse the secondary metabolites within trichomes of Solanum lycopersicum. The expressed sequence tag, combined with proteomics data and metabolite analysis yeilded a terpene synthase that catalyzed the formation of (-)-β-caryophyllene and α-humulene from (2E,6E)-farnesyl diphosphate [PMID 20431087].
   enzyme: beta-caryophyllene synthase [Artemisia annua], encoded by QHS1; evidence: PMID 12409018. Note: A cDNA clone was isolated from the sweet worm plant Artemesia annua. The cDNA caled QHS1 was recombinantly expresed in E.coli and the the protein functionally characterized. The protein was a terpene synthase and catalyzed the conversion of the FPP into beta-caryophyllene. This olefin is an important constituent in Artemsia oil.
   enzyme: (-)-beta-caryophyllene synthase [Setaria italica], encoded by Seita.7G146000, Seita.7G013300, Seita.9G405400, Seita.7G145900, Seita.6G068100, Seita.6G068400, Seita.6G068300
   enzyme: alpha-humulene synthase [Zingiber zerumbet], encoded by zss1; evidence: PMID 18273640. Note: A cDNA clone was isolated from Shampoo ginger leaves. The cDNA was recombinantly expressed and functionally characterised from E.coli. The cDNA encoded an enzyme with homology to terpene synthases. It was shown to catalyze the conversion of FPP into a major product alpha-humulene and a minor product beta-caryophyllene.
   enzyme: (E)-beta-caryophyllene synthase [Zea mays], encoded by tps23. Note: A cDNA clone was isolated from Zea mays and its wild relatives including Teosinte, the cDNA was functionally characterized and the expressed protein was a terpene synthase. This enzyme is produced in the root in response to wound damage by a pest and in the leaves as a response to the leptodteran infestation. This protein has been positively selected in maize species [PMID 18296628]
   enzyme: (E)-β-caryophyllene synthase [Arabidopsis thaliana], encoded by AT5G23960; evidence: PMID 12566586, 15918888. Note: The terpene synthase coded by AT523960 in Arabidopsis thaliana produces a number of volatile sesquiterpenes from farnesyl diphosphate. The variety of products can be accounted for by rearrangements in unstable intermediates. The major product is (E)-β-caryophyllene, while 3 other identified compounds and 1 unidentified compound are also produced.
3. (2E,6E)-farnesyl pyrophosphate => γ-humulene + pyrophosphate (EC 4.2.3.56)
   enzyme: γ-humulene synthase [Abies grandis], encoded by f-γhum (AG5); evidence: PMID 9442047. Note: γ-Humulene synthase is primarily involved in the biosynthesis of sesquiterpenes in Abies grandis (Grand Fir) but has been shown to produce a range of monoterpenes when incubated in the presence of geranyl diphosphate. Sesquiterpenes detected (in decreasing amounts): γ-humulene (28.6%), sibirene (15.1%), longifolene (11.8%), β-himachalene (7.2%), γ-himachalene (5.8%), α-himachalene (4.8%), (S)-β-bisabolene (3.9%), α-longipinene (3.4%), (+)-sativene (3.1%), α-ylangene (2.7%), β-gurjunene (2.0%), (E) γ-bisabolene (1.9%), β-longipinene (1.5%), (E)-β-farnesene (1.3%). A large number of sesquiterpenes produced in small amounts were also detected: α-cubebene (0.9%), (+)-δ-amorphene (0.5%), (-)-α-amorphene (0.5%), β-ylangene (0.3%), longicyclene (0.2%), α-cubebene (0.1%), (-)-β-cubebene (0.1%), α-copaene (0.1%), (Z,E)-germacrene B (0.1%), and cyclosativene (<0.1%). Twenty-six additional sesquiterpenes in amounts below 1% were detected. Monoterpenes detected (in decreasing amounts): (4S)-limonene (65%), terpinolene (21%), β-myrcene (9%), (E)-β-ocimene (5%) and several other detected in minor amounts (less than 1%).
4. (2E,6E)-farnesyl pyrophosphate => longifolene + pyrophosphate (EC 4.2.3.58)
   enzyme: longifolene synthase [Abies grandis], encoded by f-γhum (AG5); evidence: PMID 9442047. Note: γ-Humulene synthase is primarily involved in the biosynthesis of sesquiterpenes in Abies grandis (Grand Fir) but has been shown to produce a range of monoterpenes when incubated in the presence of geranyl diphosphate. Sesquiterpenes detected (in decreasing amounts): γ-humulene (28.6%), sibirene (15.1%), longifolene (11.8%), β-himachalene (7.2%), γ-himachalene (5.8%), α-himachalene (4.8%), (S)-β-bisabolene (3.9%), α-longipinene (3.4%), (+)-sativene (3.1%), α-ylangene (2.7%), β-gurjunene (2.0%), (E) γ-bisabolene (1.9%), β-longipinene (1.5%), (E)-β-farnesene (1.3%). A large number of sesquiterpenes produced in small amounts were also detected: α-cubebene (0.9%), (+)-δ-amorphene (0.5%), (-)-α-amorphene (0.5%), β-ylangene (0.3%), longicyclene (0.2%), α-cubebene (0.1%), (-)-β-cubebene (0.1%), α-copaene (0.1%), (Z,E)-germacrene B (0.1%), and cyclosativene (<0.1%). Twenty-six additional sesquiterpenes in amounts below 1% were detected. Monoterpenes detected (in decreasing amounts): (4S)-limonene (65%), terpinolene (21%), β-myrcene (9%), (E)-β-ocimene (5%) and several other detected in minor amounts (less than 1%).
   enzyme: longifolene synthase [Picea abies], encoded by TPS-Lon; evidence: PMID 15310829. Note: A cDNA clone was isolated from the shoots of Norway spruce (Picea abies L. Karst) seedlings. The cDNA cloned and expressed into E. coli where was tested for its terpene synthase activity in the presence of geranyl pyrophosphate, (2E,6E)-farnesyl pyrophosphate and geranylgeranyl pyrophosphate. Of the three tested substrates, only (2E,6E)-farnesyl pyrophosphate amounted any detectable product. The enzyme predominantly catalyzed the formation longifolene (60.6%), α-longipinene (14.6%), longicyclene (5.9%), (E)-β-farnesene (3.4%), longiborneol (2.1%), β-longipinene (1.4%), cyclosativene (1.3%), and several other sesquiterpenes represented at less than 1.4%.
5. (2E,6E)-farnesyl pyrophosphate => α-longipinene + pyrophosphate (EC 4.2.3.80)
   enzyme: α-longipinene synthase [Abies grandis], encoded by f-γhum (AG5); evidence: PMID 9442047. Note: γ-Humulene synthase is primarily involved in the biosynthesis of sesquiterpenes in Abies grandis (Grand Fir) but has been shown to produce a range of monoterpenes when incubated in the presence of geranyl diphosphate. Sesquiterpenes detected (in decreasing amounts): γ-humulene (28.6%), sibirene (15.1%), longifolene (11.8%), β-himachalene (7.2%), γ-himachalene (5.8%), α-himachalene (4.8%), (S)-β-bisabolene (3.9%), α-longipinene (3.4%), (+)-sativene (3.1%), α-ylangene (2.7%), β-gurjunene (2.0%), (E) γ-bisabolene (1.9%), β-longipinene (1.5%), (E)-β-farnesene (1.3%). A large number of sesquiterpenes produced in small amounts were also detected: α-cubebene (0.9%), (+)-δ-amorphene (0.5%), (-)-α-amorphene (0.5%), β-ylangene (0.3%), longicyclene (0.2%), α-cubebene (0.1%), (-)-β-cubebene (0.1%), α-copaene (0.1%), (Z,E)-germacrene B (0.1%), and cyclosativene (<0.1%). Twenty-six additional sesquiterpenes in amounts below 1% were detected. Monoterpenes detected (in decreasing amounts): (4S)-limonene (65%), terpinolene (21%), β-myrcene (9%), (E)-β-ocimene (5%) and several other detected in minor amounts (less than 1%).
   enzyme: α-longipinene synthase [Picea abies], encoded by TPS-Lon; evidence: PMID 15310829. Note: A cDNA clone was isolated from the shoots of Norway spruce (Picea abies L. Karst) seedlings. The cDNA cloned and expressed into E. coli where was tested for its terpene synthase activity in the presence of geranyl pyrophosphate, (2E,6E)-farnesyl pyrophosphate and geranylgeranyl pyrophosphate. Of the three tested substrates, only (2E,6E)-farnesyl pyrophosphate amounted any detectable product. The enzyme predominantly catalyzed the formation longifolene (60.6%), α-longipinene (14.6%), longicyclene (5.9%), (E)-β-farnesene (3.4%), longiborneol (2.1%), β-longipinene (1.4%), cyclosativene (1.3%), and several other sesquiterpenes represented at less than 1.4%.
   follows step 1, 2, 3
6. (2E,6E)-farnesyl pyrophosphate => (E)-α-bisabolene + pyrophosphate (EC 4.2.3.38)
   enzyme: (E)-α-bisabolene synthase [Abies grandis], encoded by f-γhum (AG5); evidence: PMID 9442047. Note: γ-Humulene synthase is primarily involved in the biosynthesis of sesquiterpenes in Abies grandis (Grand Fir) but has been shown to produce a range of monoterpenes when incubated in the presence of geranyl diphosphate. Sesquiterpenes detected (in decreasing amounts): γ-humulene (28.6%), sibirene (15.1%), longifolene (11.8%), β-himachalene (7.2%), γ-himachalene (5.8%), α-himachalene (4.8%), (S)-β-bisabolene (3.9%), α-longipinene (3.4%), (+)-sativene (3.1%), α-ylangene (2.7%), β-gurjunene (2.0%), (E) γ-bisabolene (1.9%), β-longipinene (1.5%), (E)-β-farnesene (1.3%). A large number of sesquiterpenes produced in small amounts were also detected: α-cubebene (0.9%), (+)-δ-amorphene (0.5%), (-)-α-amorphene (0.5%), β-ylangene (0.3%), longicyclene (0.2%), α-cubebene (0.1%), (-)-β-cubebene (0.1%), α-copaene (0.1%), (Z,E)-germacrene B (0.1%), and cyclosativene (<0.1%). Twenty-six additional sesquiterpenes in amounts below 1% were detected. Monoterpenes detected (in decreasing amounts): (4S)-limonene (65%), terpinolene (21%), β-myrcene (9%), (E)-β-ocimene (5%) and several other detected in minor amounts (less than 1%).
   enzyme: (E)-α-bisabolene synthase [Picea abies], encoded by TPS-Bis; evidence: PMID 15310829. Note: A cDNA clone was isolated from the shoots of Norway spruce (Picea abies L. Karst) seedlings. The cDNA cloned and expressed into E. coli where was tested for its terpene synthase activity in the presence of geranyl pyrophosphate, (2E,6E)-farnesyl pyrophosphate and geranylgeranyl pyrophosphate. Of the three tested substrates, only (2E,6E)-farnesyl pyrophosphate amounted any detectable product. The enzyme catalyzed the formation of a single compound: (E)-α-bisabolene.
   enzyme: (E)-α-bisabolene synthase [Abies grandis], encoded by f-Eαbis; evidence: PMID 9618485. Note: (E)-α-Bisabolene synthase is almost exclusively involved in the biosynthesis of the sesquiterpene (E)-α-bisabolene in Abies grandis (Grand Fir). Although the enzyme has been shown to be able to catalyze the cyclization of both geranyl pyrophosphate (GDP) and (2E,6E)-farnesyl pyrophosphate (FDP), producing (4R)-limonene and (E)-α-bisabolene, respectively. However, its cytosolic location (presumed owing to the absence of plastidic targeting sequence) suggests that in vivo only FDP is a likely substrate as GDP is found in plastids. The activity of the enzyme requires a divalent cation cofactor such as Mg2+ or Mn2+.
7. geranyl pyrophosphate => (4S)-limonene + pyrophosphate (EC 4.2.3.16)
   enzyme: limonene synthase [Abies grandis], encoded by f-δsel1 (AG4); evidence: PMID 9442047. Note: δ-Selinene synthase is primarily involved in the biosynthesis of sesquiterpenes in Abies grandis (Grand Fir) but has been shown to produce a range of monoterpenes when incubated in the presence of geranyl diphosphate. Sesquiterpenes detected (in decreasing amounts): (+)-δ-selinene (25.3%), (E,E)-germacrene B (17.4%), guaia-6,9-diene (9.7%), germacrene A (6.7%), (+)-δ-amorphene (6.4%), germacrene C (3.4%), (-)-α-amorphene (2.7%), α-selinene (1.7%), (-)-β-caryophyllene (1.5%), (+)-δ-cadinene (1.4%), (Z,E)-germacrene B (1.3% tentative assignment), seli-3,7(11)-diene (1.2%), (-)-germacrene D (0.8%), α-humulene (0.7%), (S)-β-bisabolene (0.7%), sibirene (0.7%), α-guaiene (0.2%), (+)-α-cadinene (0.2%), α-ylangene (0.1%) and α-copaene (0.1%). Several additional unknown sesquiterpenes were detected in minor amounts (less than 1%). Monoterpenes detected (in decreasing amounts): (4S)-limonene (41.2%), (Z)-β-ocimene (22.4%), β-myrcene (15.1%), terpinolene (9.3%), (E)-β-ocimene (6.0%), α-terpinene (3.6%), γ-terpinene (2.4%) and several others detected in minor amounts (less than 1%).
   enzyme: limonene synthase [Abies grandis], encoded by g-lim1; evidence: PMID 9268308. Note: A cDNA clone was isolated from the stem tissue of Grand fir (Abies grandis) saplings. The cDNA cloned and expressed into E. coli where was tested for its terpene synthase activity in the presence of geranyl pyrophosphate, (2E,6E)-farnesyl pyrophosphate and geranylgeranyl pyrophosphate. Of the three tested substrates, only geranyl pyrophosphate amounted any detectable product. The main product catalyzed by the enzyme is (4S)-limonene, however, smaller amounts of (-)-β-pinene, (-)-α-pinene and (-)-β-phellandrene were also found [optical pure standards were not available for the confirmation of the β-phellandrene enantiomeric form; stereochemical considerations however suggested it to be in the (-)-(4S) form].
   enzyme: limonene synthase [Abies grandis], encoded by f-γhum (AG5); evidence: PMID 9442047. Note: γ-Humulene synthase is primarily involved in the biosynthesis of sesquiterpenes in Abies grandis (Grand Fir) but has been shown to produce a range of monoterpenes when incubated in the presence of geranyl diphosphate. Sesquiterpenes detected (in decreasing amounts): γ-humulene (28.6%), sibirene (15.1%), longifolene (11.8%), β-himachalene (7.2%), γ-himachalene (5.8%), α-himachalene (4.8%), (S)-β-bisabolene (3.9%), α-longipinene (3.4%), (+)-sativene (3.1%), α-ylangene (2.7%), β-gurjunene (2.0%), (E) γ-bisabolene (1.9%), β-longipinene (1.5%), (E)-β-farnesene (1.3%). A large number of sesquiterpenes produced in small amounts were also detected: α-cubebene (0.9%), (+)-δ-amorphene (0.5%), (-)-α-amorphene (0.5%), β-ylangene (0.3%), longicyclene (0.2%), α-cubebene (0.1%), (-)-β-cubebene (0.1%), α-copaene (0.1%), (Z,E)-germacrene B (0.1%), and cyclosativene (<0.1%). Twenty-six additional sesquiterpenes in amounts below 1% were detected. Monoterpenes detected (in decreasing amounts): (4S)-limonene (65%), terpinolene (21%), β-myrcene (9%), (E)-β-ocimene (5%) and several other detected in minor amounts (less than 1%).
   enzyme: limonene synthase [Mentha spicata], encoded by LC; evidence: PMID 8226816. Note: The committing step in the biosynthesis of monoterpenes in mint species is the cyclization of geranyl pyrophosphate to the olefin (-)-4S-limonene. This enzyme seemingly catalyzes a slow, possibly rate-limiting, step of monoterpene biosynthesis in Mentha.
   enzyme: limonene synthase [Mentha x piperita], gene not recorded; evidence: PMID 1559995. Note: The committing step in the biosynthesis of monoterpenes in mint species is the cyclization of geranyl pyrophosphate to the olefin (-)-4S-limonene. This enzyme seemingly catalyzes a slow, possibly rate-limiting, step of monoterpene biosynthesis in Mentha.
   enzyme: limonene synthase [Abies grandis], encoded by g-teo (AG9); evidence: PMID 10441373. Note: Terpinolene synthase is primarily involved in the biosynthesis of a range of monoterpenes in Abies grandis (Grand Fir). The monoterpenes detected were (in decreasing amounts): terpinolene (42%), (-)-α-pinene (18%), (4S)-limonene (11%), (-)-β-pinene (10%), and several other detected in minor amounts (less than 5%).
   enzyme: limonene synthase [Arabidopsis thaliana], encoded by TPS10 (AT2G24210); evidence: PMID 10700382. Note: Partial protein lacking the first 36 amino acids of the polypeptide. These 36 acids are postulated to be part of the targeting signal. Therefore the truncation does not affect the mature protein studied in E.coli. β-Myrcene is the main conversion product catalyzed by TPS10 (56%), followed by (E)-β-ocimene (20%) and minor amounts of cyclic monoterpenes (each less than 5%): limonene, 2-carene and tricyclene.
   enzyme: limonene synthase [Picea abies], encoded by TPS-Car; evidence: PMID 12602896. Note: A cDNA clone was isolated from young developing shoots and foliage of Norway spruce (Picea abies L. Karst). The cDNA cloned and expressed into E. coli where it was tested for its terpene synthase activity in the presence of geranyl pyrophosphate, (2E,6E)-farnesyl pyrophosphate and geranylgeranyl pyrophosphate. Of the three tested substrates, only geranyl pyrophosphate amounted any detectable product: (+)-3-carene (77.7%), terpinolene (11%), sabinene (5%), β-myrcene (3%), γ-terpinene (1%), (-)-α-pinene (0.9%), (-)-β-phellandrene (0.7%), α-terpinene (0.6%), (4S)-limonene (0.4%).
   enzyme: limonene synthase [Abies grandis], encoded by g-pin2 (AG11); evidence: PMID 10441373. Note: (-)-Limonene synthase/(-)-α-pinene synthase is primarily involved in the biosynthesis of a range of monoterpenes in Abies grandis (Grand Fir). The monoterpenes detected were (in decreasing amounts): (4S)-limonene (35%), (-)-α-pinene (24%), (-)-β-phellandrene (20%), (-)-β-pinene (11%), sabinene (10%), and several other detected in minor amounts (less than 5%).
   enzyme: (4S)-limonene synthase [Arabidopsis thaliana], encoded by AT3G25810
   enzyme: fenchol synthase [Ocimum basilicum], encoded by FES; evidence: PMID 15516500. Note: A cDNA clone was isolated from Ocimum bascilicum. This was recombinantly expressed in E.coli and the protein was characterized. The cDNA encodes a protein sequence which is 95.1% identitical to β-myrcene synthase. The gene was named FES and it catalyzes the formation of fenchol, a-pinene, limonene, and one additional unidentified monoterpene.
   enzyme: limonene synthase [Picea abies], encoded by TPS-Pin; evidence: PMID 15310829. Note: A cDNA clone was isolated from the shoots of Norway spruce (Picea abies L. Karst) seedlings. The cDNA cloned and expressed into E. coli where was tested for its terpene synthase activity in the presence of geranyl pyrophosphate, (2E,6E)-farnesyl pyrophosphate and geranylgeranyl pyrophosphate. Of the three tested substrates, only geranyl pyrophosphate amounted any detectable product. The enzyme predominantly catalyzed the formation (-)-β-pinene (57.1%), (-)-α-pinene (27.4%), (-)-β-phellandrene (11%), β-myrcene (2.1%), and trace amounts of (4R)-limonene (0.7%), (+)-α-pinene (0.7%), (+)-β-pinene (0.6%), (4S)-limonene (0.4%).
   enzyme: limonene synthase [Picea abies], encoded by TPS-Lim; evidence: PMID 15310829. Note: A cDNA clone was isolated from the shoots of Norway spruce (Picea abies L. Karst) seedlings. The cDNA cloned and expressed into E. coli where it was tested for its terpene synthase activity in the presence of geranyl pyrophosphate, (2E,6E)-farnesyl pyrophosphate and geranylgeranyl pyrophosphate. In the presence of geranyl pyrophosphate, the enzyme predominantly catalyzed the formation (4S)-limonene (87.8%) with small amount of β-myrcene (5.2%), (-)-α-pinene (4.4%), (4R)-limonene (2.1%), and (-)-β-pinene (0.5%).
   enzyme: limonene synthase [Abies grandis], encoded by g-cam (AG6); evidence: PMID 10441373. Note: (-)-(1S,4R)-Camphene synthase is primarily involved in the biosynthesis of a range of monoterpenes in Abies grandis (Grand Fir). The monoterpenes detected were (in decreasing amounts): (-)-camphene (54%), (-)-α-pinene (32%), (4S)-limonene (7%), and several other detected in minor amounts (less than 5%).
   enzyme: limonene synthase [Abies grandis], encoded by g-βphe (AG8); evidence: PMID 10441373. Note: (-)-(4S)-β-Phellandrene synthase is primarily involved in the biosynthesis of a range of monoterpenes in Abies grandis (Grand Fir). The monoterpenes detected were (in decreasing amounts): (-)-β-phellandrene (52%), (-)-β-pinene (34%), (-)-α-pinene (9%), (4S)-limonene (6%), and several other detected in minor amounts (less than 5%).
   enzyme: limonene synthase [Arabidopsis thaliana], encoded by TPS-Cin (AT3G25820); evidence: PMID 15299125. Note: The main product of the conversion of geranyl-PP by TPS-Cin is the monoterpene 1,8-cineole (52%). This enzyme is however also able to calalyze the biosynthesis of several additional monoterpenes, albeit in minor quantities: sabinene (14.5%), myrcene (13.3%), β-pinene (7.8%), limonene (4%), α-terpineol (2.4%), α-pinene (1.9%), terpinolene (0.8%) and α-thujene (0.6%).
8. geranyl pyrophosphate => (-)-β-pinene + pyrophosphate (EC 4.2.3.120)
   enzyme: pinene synthase [Abies grandis], encoded by g-lim1; evidence: PMID 9268308. Note: A cDNA clone was isolated from the stem tissue of Grand fir (Abies grandis) saplings. The cDNA cloned and expressed into E. coli where was tested for its terpene synthase activity in the presence of geranyl pyrophosphate, (2E,6E)-farnesyl pyrophosphate and geranylgeranyl pyrophosphate. Of the three tested substrates, only geranyl pyrophosphate amounted any detectable product. The main product catalyzed by the enzyme is (4S)-limonene, however, smaller amounts of (-)-β-pinene, (-)-α-pinene and (-)-β-phellandrene were also found [optical pure standards were not available for the confirmation of the β-phellandrene enantiomeric form; stereochemical considerations however suggested it to be in the (-)-(4S) form].
   enzyme: pinene synthase [Abies grandis], encoded by g-pin1; evidence: PMID 9268308. Note: A cDNA clone was isolated from the stem tissue of Grand fir (Abies grandis) saplings. The cDNA cloned and expressed into E. coli where was tested for its terpene synthase activity in the presence of geranyl pyrophosphate, (2E,6E)-farnesyl pyrophosphate and geranylgeranyl pyrophosphate. Of the three tested substrates, only geranyl pyrophosphate amounted any detectable product. The enzyme catalyzed the formation of both (-)-β-pinene and (-)-α-pinene.
   enzyme: β-pinene synthase [Abies grandis], encoded by g-teo (AG9); evidence: PMID 10441373. Note: Terpinolene synthase is primarily involved in the biosynthesis of a range of monoterpenes in Abies grandis (Grand Fir). The monoterpenes detected were (in decreasing amounts): terpinolene (42%), (-)-α-pinene (18%), (4S)-limonene (11%), (-)-β-pinene (10%), and several other detected in minor amounts (less than 5%).
   enzyme: β-pinene synthase [Abies grandis], encoded by g-pin2 (AG11); evidence: PMID 10441373. Note: (-)-Limonene synthase/(-)-α-pinene synthase is primarily involved in the biosynthesis of a range of monoterpenes in Abies grandis (Grand Fir). The monoterpenes detected were (in decreasing amounts): (4S)-limonene (35%), (-)-α-pinene (24%), (-)-β-phellandrene (20%), (-)-β-pinene (11%), sabinene (10%), and several other detected in minor amounts (less than 5%).
   enzyme: pinene synthase [Arabidopsis thaliana], encoded by AT3G25810
   enzyme: β-pinene synthase [Picea abies], encoded by TPS-Pin; evidence: PMID 15310829. Note: A cDNA clone was isolated from the shoots of Norway spruce (Picea abies L. Karst) seedlings. The cDNA cloned and expressed into E. coli where was tested for its terpene synthase activity in the presence of geranyl pyrophosphate, (2E,6E)-farnesyl pyrophosphate and geranylgeranyl pyrophosphate. Of the three tested substrates, only geranyl pyrophosphate amounted any detectable product. The enzyme predominantly catalyzed the formation (-)-β-pinene (57.1%), (-)-α-pinene (27.4%), (-)-β-phellandrene (11%), β-myrcene (2.1%), and trace amounts of (4R)-limonene (0.7%), (+)-α-pinene (0.7%), (+)-β-pinene (0.6%), (4S)-limonene (0.4%).
   enzyme: β-pinene synthase [Picea abies], encoded by TPS-Lim; evidence: PMID 15310829. Note: A cDNA clone was isolated from the shoots of Norway spruce (Picea abies L. Karst) seedlings. The cDNA cloned and expressed into E. coli where it was tested for its terpene synthase activity in the presence of geranyl pyrophosphate, (2E,6E)-farnesyl pyrophosphate and geranylgeranyl pyrophosphate. In the presence of geranyl pyrophosphate, the enzyme predominantly catalyzed the formation (4S)-limonene (87.8%) with small amount of β-myrcene (5.2%), (-)-α-pinene (4.4%), (4R)-limonene (2.1%), and (-)-β-pinene (0.5%).
   enzyme: β-pinene synthase [Abies grandis], encoded by g-βphe (AG8); evidence: PMID 10441373. Note: (-)-(4S)-β-Phellandrene synthase is primarily involved in the biosynthesis of a range of monoterpenes in Abies grandis (Grand Fir). The monoterpenes detected were (in decreasing amounts): (-)-β-phellandrene (52%), (-)-β-pinene (34%), (-)-α-pinene (9%), (4S)-limonene (6%), and several other detected in minor amounts (less than 5%).
   enzyme: (-)-(1S,5S)-β-pinene synthase [Arabidopsis thaliana], encoded by TPS-Cin (AT3G25820); evidence: PMID 15299125. Note: The main product of the conversion of geranyl-PP by TPS-Cin is the monoterpene 1,8-cineole (52%). This enzyme is however also able to calalyze the biosynthesis of several additional monoterpenes, albeit in minor quantities: sabinene (14.5%), myrcene (13.3%), β-pinene (7.8%), limonene (4%), α-terpineol (2.4%), α-pinene (1.9%), terpinolene (0.8%) and α-thujene (0.6%).

The pathway described above is: superpathway of oleoresin turpentine biosynthesis (part 1 of 2)

Identifier: PWY-5424
Pathway class: Terpenoid Biosynthesis
Sub-pathways: oleoresin sesquiterpene volatiles biosynthesis; oleoresin monoterpene volatiles biosynthesis
Linked pathways: (2E,6E)-farnesyl pyrophosphate -> trans, trans-farnesyl pyrophosphate biosynthesis; geranyl pyrophosphate -> geranyl pyrophosphate biosynthesis
Expected taxonomic range: Pinidae
References: PMID 10322558, 11337413, 9442047, 15310829, 12602896, 10562434, 9618485

Summary:
General Information: Oleoresin (also simply termed 'resin' or 'pitch') is a viscous secretion common in coniferous trees, which is involved in the chemical and physical defense of conifers against predators (such as bettles and fungal pathogens). The accumulated resin is released upon tissue injury and/or produced at the site of infestation (for review, see [PMID 11337413]). The predator is killed, encased in resin and expelled from the bore point of entry (a process called 'pitching out'). This process has the dual function of killing and expelling the predator, but also to form a physical barrier around the wound through evaporation of the oleoresin turpentine which allows the resin acids to seal the wound. Oleoresin is composed in roughly equal parts of volatile turpentine (a mixture of monoterpenes and sesquiterpenes) and rosin (also known as diterpene resin acids). The exact composition of turpentine and rosin varies from one conifer species to the next, as well as depending on the resin-producing tissue analyzed [PMID 11337413]. The main constituents of these fractions have been regrouped in the following pathways: superpathway of oleoresin turpentine biosynthesis and superpathway of diterpene resin acids biosynthesis. Concerning this pathway: Oleoresin turpentine is composed of a mixture of monoterpenes and sesquiterpenes. Many monoterpene synthases can produce a single product but often will produce a variety of monoterpenes of which a few are produced preferentially [PMID 12176064, 16684230, 15310829, 10562434] (for additional information concerning monoterpenes, see monoterpene biosynthesis). Conifer monoterpenes produce mainly acyclic and cyclic olefins as product, which is consistent with the measured constituents of turpentine, in which oxygenated monoterpenes only represent trace components. The volatile monoterpene constituents of conifer oleoresin is involved in a variety of roles in bark boring bettle (the most destructive agent of conferous forests worldwide ) chemical ecology: host recognition and selection; pheromone signaling and tritrophic level interactions (interactions between the tree, beetle and parasitoids; for review, see [PMID 11337413]). Resin monoterpenes are toxic to the bark beetles; however, they provide the insect with olfactory cues that it uses to locate its target host. Many bark beetles use monoterpene volatiles to synthesize aggregation pheromones (produced by pioneer-beetle to attract other insects to initiate aggregation and colonization). The pheromones (+)-cis-verbenol, (+)-trans-verbenol, (4S)-(+)-ipsdienol and (4R)-(-)-ipsdienol are derived from (+)-α-pinene, (-)-α-pinene and β-myrcene [PMID 11337413]. The function of these hormones as aggregation or aggregation inhibition pheromones is dependent on the species and potentially their geographical location. Several enzymes have been identified from different coniferous species which can produce monoterpenes in a variety of mixtures in vitro. Compared to monoterpenes, fewer sesquiterpene synthases from conifers have been identified and studied to date. Generally, the longer chain of (2E,6E)-farnesyl pyrophosphate compared to that of geranyl pyrophosphate, and the additional double bond, allows for a greater diversity of products being formed by those enzymes. Two coniferous enzymes γ-humulene synthase and δ-selinene synthase from Grand Fir (Abies grandis) produces each in excess of 30 different sesquiterpenes olefins. In contrast, (E)-α-bisabolene synthase catalyzes only the synthesis of (E)-α-bisabolene [PMID 9618485]. Importantly, this compound has been shown to be converted by methyl-jasmonate-induced suspension cell cultures of Grand Fir into todomatuic acid, a sesquiterpene derivative structurally similar to the insect juvenile hormone III [PMID 9618485], and can disrupt insect reproduction and/or larval development [PMID 11337413].
